Kinetic measurements of one enzymatic reaction
Escherichia coli: phosphoenolpyruvate---glycerone phosphotransferase (EC 2.7.1.121), dhaK (P76015). Source: Phosphoenolpyruvate- and ATP-dependent dihydroxyacetone kinases: covalent substrate-binding and kinetic mechanism (PMID 15476397).
  forward direction

Reaction: Glyceraldehyde + Dihydroxyacetone + DhaK <-> Enzyme-ligand complex (SABIO-RK)